Reaction: ATP + D-Alanine + 2-Hydroxycaproate <-> ADP + Phosphate + D-Alanyl-D-2-hydroxycaproate (SABIO-RK)
MetaNetX Reaction: MNXR133858

Enterococcus faecium: D-alanine---D-alanine ligase (EC 6.3.2.4), vanA (P25051). Source: Molecular basis for vancomycin resistance in Enterococcus faecium BM4147: biosynthesis of a depsipeptide peptidoglycan precursor by vancomycin resistance proteins VanH and VanA (PMID 1931965).
  - ATP + 2-Hydroxycaproate + D-Alanine => D-Alanyl-D-2-hydroxycaproate + Phosphate + ADP; recombinant; pH 8.6, 25 °C; concentration(ATP) 0.006 M, concentration(unknown compound) 0.128 mg/ml, concentration(2-Hydroxycaproate) 0.0001 to 0.08 M, concentration(D-Alanine) 0.0002 M, Km(2-Hydroxycaproate) 0.011 M
  - 2-Hydroxycaproate + ATP + D-Alanine => ADP + D-Alanyl-D-2-hydroxycaproate + Phosphate; recombinant; pH 8.6; concentration(2-Hydroxycaproate) 0.05 M, kcat 1.1 s^-1, concentration(D-Alanine) 0.01 M